MNXR112526: carboxynorspermidine carboxy-lyase (norspermidine-forming)

Reaction: CO2 + norspermidine = H(+) + carboxynorspermidine
Mass and charge balanced.
EC numbers: 4.1.1.-; 4.1.1.96 (carboxynorspermidine decarboxylase)

The same reaction in each source database:
- KEGG R09082 (carboxynorspermidine carboxy-lyase (norspermidine-forming)): Carboxynorspermidine <=> Norspermidine + CO2
- MetaCyc RXN-9380: H+ + carboxynorspermidine => norspermidine + CO2
- Rhea 34099: carboxynorspermidine + H(+) = norspermidine + CO2
- SABIO-RK 15691: Carboxynorspermidine = CO2 + Bis(3-aminopropyl)amine
- ModelSEED rxn15950 (carboxynorspermidine carboxy-lyase (norspermidine-forming); R09082; carboxynorspermidine decarboxylase): H+ + Carboxynorspermidine = CO2 + Bis(3-aminopropyl)amine
